Reaction catalysed:
- GTP + H2O = GDP + phosphate + H(+)
Rhea reactions: GTP + H2O = GDP + phosphate + H(+) (RHEA:19669)
Cofactors recorded on its proteins: Mg(2+) (28), a monovalent cation (6), Na(+) (2), K(+) (2)
Pathways recorded on its proteins:
- Protein biosynthesis; polypeptide chain elongation (12)

- Mesostigma viride (Green alga): tufA (Q9MUP0)
- Metallosphaera sedula (strain ATCC 51363 / DSM 5348 / JCM 9185 / NBRC 15509 / TH2): tuf (A4YCR6)
- Metamycoplasma arthritidis (strain 158L3-1) (Mycoplasma arthritidis): tuf (B3PMU1)
- Metamycoplasma hominis (strain ATCC 23114 / DSM 25592 / NBRC 14850 / NCTC 10111 / PG21) (Mycoplasma hominis): tuf (P22679)
- Methanobrevibacter smithii (strain ATCC 35061 / DSM 861 / OCM 144 / PS): tuf (A5ULM5)
- Methanocaldococcus jannaschii (strain ATCC 43067 / DSM 2661 / JAL-1 / JCM 10045 / NBRC 100440) (Methanococcus jannaschii): tuf (Q57770), eif2g (Q58657)
- Methanocella arvoryzae (strain DSM 22066 / NBRC 105507 / MRE50): tuf (Q0W8G2)
- Methanococcoides burtonii (strain DSM 6242 / NBRC 107633 / OCM 468 / ACE-M): tuf (Q12WT3)
- Methanococcus aeolicus (strain ATCC BAA-1280 / DSM 17508 / OCM 812 / Nankai-3): tuf (A6UV43), eif2g (A6UTL4)
- Methanococcus maripaludis (strain C5 / ATCC BAA-1333): tuf (A4FWE9), eif2g (A4FWW9)
- Methanococcus maripaludis (strain C6 / ATCC BAA-1332): tuf (A9A9U3), eif2g (A9AAA4)
- Methanococcus maripaludis (strain C7 / ATCC BAA-1331): tuf (A6VGV6), eif2g (A6VGE8)
- Methanococcus maripaludis (strain DSM 14266 / JCM 13030 / NBRC 101832 / S2 / LL): tuf (Q6LXI1), eif2g (Q6LXY6)
- Methanococcus vannielii: tuf (P07810)
- Methanococcus vannielii (strain ATCC 35089 / DSM 1224 / JCM 13029 / OCM 148 / SB): tuf (A6UQ14), eif2g (A6UPK8)
- Methanocorpusculum labreanum (strain ATCC 43576 / DSM 4855 / Z): tuf (A2STF0)
- Methanoculleus marisnigri (strain ATCC 35101 / DSM 1498 / JR1): tuf (A3CTG3)
- Methanopyrus kandleri (strain AV19 / DSM 6324 / JCM 9639 / NBRC 100938): tuf (Q8TYP6), eif2g (Q8TVE5)
- Methanoregula boonei (strain DSM 21154 / JCM 14090 / 6A8): tuf (A7I656)
- Methanosarcina acetivorans (strain ATCC 35395 / DSM 2834 / JCM 12185 / C2A): tuf (Q8TRC4), eif2g (Q8TJT7)
- Methanosarcina barkeri (strain Fusaro / DSM 804): tuf (Q464Z4)
- Methanosarcina mazei (strain ATCC BAA-159 / DSM 3647 / Goe1 / Go1 / JCM 11833 / OCM 88) (Methanosarcina frisia): tuf (Q8PUR8), eif2g (Q8PZA0)
- Methanosphaera stadtmanae (strain ATCC 43021 / DSM 3091 / JCM 11832 / MCB-3): tuf (Q2NEL1)
- Methanosphaerula palustris (strain ATCC BAA-1556 / DSM 19958 / E1-9c): tuf (B8GIQ3)
- Methanospirillum hungatei JF-1 (strain ATCC 27890 / DSM 864 / NBRC 100397 / JF-1): tuf (Q2FRI3)
- Methanothermobacter thermautotrophicus (strain ATCC 29096 / DSM 1053 / JCM 10044 / NBRC 100330 / Delta H) (Methanobacterium thermoautotrophicum): tuf (O27132), eif2g (O26361)
- Methanothrix thermoacetophila (strain DSM 6194 / JCM 14653 / NBRC 101360 / PT) (Methanosaeta thermophila): tuf (A0B7D6)
- Methylacidiphilum infernorum (isolate V4) (Methylokorus infernorum (strain V4)): tuf (B3E156)
- Methylibium petroleiphilum (strain ATCC BAA-1232 / LMG 22953 / PM1): tuf1 (A2SLF9)
- Methylobacillus flagellatus (strain ATCC 51484 / DSM 6875 / VKM B-1610 / KT): tuf1 (Q1H4Q1), tuf2 (Q1H4N9)
- Methylocella silvestris (strain DSM 15510 / CIP 108128 / LMG 27833 / NCIMB 13906 / BL2): tuf (B8ELG5)
- Methylococcus capsulatus (strain ATCC 33009 / NCIMB 11132 / Bath): tuf1 (Q605B0)
- Meyerozyma guilliermondii (strain ATCC 6260 / CBS 566 / DSM 6381 / JCM 1539 / NBRC 10279 / NRRL Y-324) (Yeast) (Candida guilliermondii): TUF1 (A5DN78)
- Micrococcus luteus (Micrococcus lysodeikticus): tuf (P09953)
- Micrococcus luteus (strain ATCC 4698 / DSM 20030 / JCM 1464 / CCM 169 / CCUG 5858 / IAM 1056 / NBRC 3333 / NCIMB 9278 / NCTC 2665 / VKM Ac-2230) (Micrococcus lysodeikticus): tuf (C5CC66)
- Microcystis aeruginosa (strain NIES-843 / IAM M-2473): tuf (B0JSE0)
- Moorella thermoacetica (strain ATCC 39073 / JCM 9320): tuf (Q2RFP5)
- Mus musculus (Mouse): Tufm (Q8BFR5), Gtpbp1 (O08582), Eif2s3x (Q9Z0N1), Eif2s3y (Q9Z0N2), Eif5b (Q05D44)
- Mycobacterium avium (strain 104): tuf (A0QL35)
- Mycobacterium bovis (strain ATCC BAA-935 / AF2122/97): tuf (P0A559)
- Mycobacterium bovis (strain BCG / Pasteur 1173P2): tuf (A1KGG5)
- Mycobacterium bovis (strain BCG / Tokyo 172 / ATCC 35737 / TMC 1019): tuf (C1AL18)
- Mycobacterium leprae (strain Br4923): tuf (B8ZSC1)
- Mycobacterium leprae (strain TN): tuf (P30768)
- Mycobacterium marinum (strain ATCC BAA-535 / M): tuf (B2HSL3)
- Mycobacterium sp. (strain JLS): tuf (A3PV96)
- Mycobacterium sp. (strain KMS): tuf (A1UBL1)
- Mycobacterium sp. (strain MCS): tuf (Q1BDD3)
- Mycobacterium tuberculosis (strain ATCC 25177 / H37Ra): tuf (A5U071)
- Mycobacterium tuberculosis (strain ATCC 25618 / H37Rv): tuf (P9WNN1)
- Mycobacterium tuberculosis (strain CDC 1551 / Oshkosh): tuf (P9WNN0)
- Mycobacterium ulcerans (strain Agy99): tuf (A0PM42)
- Mycobacteroides abscessus (strain ATCC 19977 / DSM 44196 / CCUG 20993 / CIP 104536 / JCM 13569 / NCTC 13031 / TMC 1543 / L948) (Mycobacterium abscessus): tuf (B1MGH7)
- Mycolicibacterium gilvum (strain PYR-GCK) (Mycobacterium gilvum (strain PYR-GCK)): tuf (A4T1R2)
- Mycolicibacterium paratuberculosis (strain ATCC BAA-968 / K-10) (Mycobacterium paratuberculosis): tuf (Q73SD1)
- Mycolicibacterium smegmatis (strain ATCC 700084 / mc(2)155) (Mycobacterium smegmatis): tuf (A0QS98)
- Mycolicibacterium vanbaalenii (strain DSM 7251 / JCM 13017 / BCRC 16820 / KCTC 9966 / NRRL B-24157 / PYR-1) (Mycobacterium vanbaalenii): tuf (A1T4L6)
- Mycoplasma capricolum subsp. capricolum (strain California kid / ATCC 27343 / NCTC 10154): tuf (Q2SSW8)
- Mycoplasma mobile (strain ATCC 43663 / 163K / NCTC 11711) (Mesomycoplasma mobile): tuf (Q6KI66)
- Mycoplasma mycoides subsp. mycoides SC (strain CCUG 32753 / NCTC 10114 / PG1): tuf (Q6MU81)
- Mycoplasmoides gallisepticum (strain R(low / passage 15 / clone 2)) (Mycoplasma gallisepticum): tuf (P18906)
- Mycoplasmoides genitalium (strain ATCC 33530 / DSM 19775 / NCTC 10195 / G37) (Mycoplasma genitalium): tuf (P13927)
- Mycoplasmoides pneumoniae (strain ATCC 29342 / M129 / Subtype 1) (Mycoplasma pneumoniae): tuf (P23568)
- Mycoplasmopsis agalactiae (strain NCTC 10123 / CIP 59.7 / PG2) (Mycoplasma agalactiae): tuf (A5IYA9)
- Mycoplasmopsis pulmonis (strain UAB CTIP) (Mycoplasma pulmonis): tuf (Q98QG1)
- Mycoplasmopsis synoviae (strain 53) (Mycoplasma synoviae): tuf (Q4A597)
- Myxococcus xanthus (strain DK1622): tuf1 (Q1D7V1), tuf2 (Q1D776)
- Nanoarchaeum equitans (strain Kin4-M): tuf (Q74MI6)
- Natronomonas pharaonis (strain ATCC 35678 / DSM 2160 / CIP 103997 / JCM 8858 / NBRC 14720 / NCIMB 2260 / Gabara) (Halobacterium pharaonis): tuf (Q3IUD8), eif2g (Q3IMM5)
- Nautilia profundicola (strain ATCC BAA-1463 / DSM 18972 / AmH): tuf (B9L7I8)
- Neisseria gonorrhoeae: tuf (P48864)
- Neisseria gonorrhoeae (strain ATCC 700825 / FA 1090): tuf1 (Q5F5Q8)
- Neisseria meningitidis serogroup A / serotype 4A (strain DSM 15465 / Z2491): tufA (P64026)
- Neisseria meningitidis serogroup B (strain ATCC BAA-335 / MC58): tufA (P64027)
- Neisseria meningitidis serogroup C / serotype 2a (strain ATCC 700532 / DSM 15464 / FAM18): tuf1 (A1KRF9)
- Nephroselmis olivacea (Green alga): tufA (Q9TKZ5)
- Nitratidesulfovibrio vulgaris (strain ATCC 29579 / DSM 644 / CCUG 34227 / NCIMB 8303 / VKM B-1760 / Hildenborough) (Desulfovibrio vulgaris): tuf (Q727D5)
- Nitratidesulfovibrio vulgaris (strain DP4) (Desulfovibrio vulgaris): tuf (A1VAK4)
- Nitratidesulfovibrio vulgaris (strain DSM 19637 / Miyazaki F) (Desulfovibrio vulgaris): tuf (B8DLL9)
- Nitratiruptor sp. (strain SB155-2): tuf (A6Q1L5)
- Nitrobacter hamburgensis (strain DSM 10229 / NCIMB 13809 / X14): tuf (Q1QN32)
- Nitrobacter winogradskyi (strain ATCC 25391 / DSM 10237 / CIP 104748 / NCIMB 11846 / Nb-255): tuf (Q3SSW8)
- Nitrosococcus oceani (strain ATCC 19707 / BCRC 17464 / JCM 30415 / NCIMB 11848 / C-107): tuf1 (Q3J8Q0)
- Nitrosomonas europaea (strain ATCC 19718 / CIP 103999 / KCTC 2705 / NBRC 14298): tuf1 (Q81ZS3)
- Nitrosomonas eutropha (strain DSM 101675 / C91 / Nm57): tuf1 (Q0AIJ7), tuf2 (Q0AF46)
- Nitrosospira multiformis (strain ATCC 25196 / NCIMB 11849 / C 71): tuf1 (Q2YAZ9)
- Nocardia farcinica (strain IFM 10152): tuf (Q5YPG4)
- Nocardioides sp. (strain ATCC BAA-499 / JS614): tuf (A1SNN5)
- Nostoc punctiforme (strain ATCC 29133 / PCC 73102): tuf (B2J5B1)
- Nostoc sp. (strain PCC 7120 / SAG 25.82 / UTEX 2576): tuf (Q8YP63)
- Novosphingobium aromaticivorans (strain ATCC 700278 / DSM 12444 / CCUG 56034 / CIP 105152 / NBRC 16084 / F199): tuf (Q2G8Y2)
- Oceanobacillus iheyensis (strain DSM 14371 / CIP 107618 / JCM 11309 / KCTC 3954 / HTE831): tuf (Q8ETY4)
- Oenococcus oeni (strain ATCC BAA-331 / PSU-1): tuf (Q04FQ4)
- Oleidesulfovibrio alaskensis (strain ATCC BAA-1058 / DSM 17464 / G20) (Desulfovibrio alaskensis): tuf (Q30X13)
- Oltmannsiellopsis viridis (Marine flagellate) (Oltmannsiella viridis): tufA (Q20EU5)
- Onion yellows phytoplasma (strain OY-M): tuf (Q6YQV8)
- Opitutus terrae (strain DSM 11246 / JCM 15787 / PB90-1): tuf (B1ZPC5)
- Orientia tsutsugamushi (strain Boryong) (Rickettsia tsutsugamushi): tuf1 (A5CCA0), tuf2 (A5CCL4)
- Ostreococcus tauri (Marine green alga): tufA (Q0P3M7)
- Paenarthrobacter aurescens (strain TC1): tuf (A1R8U9)
- Pandorina morum (Freshwater green alga) (Volvox morum): tufA (P50380)
- Parabacteroides distasonis (strain ATCC 8503 / DSM 20701 / CIP 104284 / JCM 5825 / NCTC 11152): tuf (A6LE88)
- Paraburkholderia xenovorans (strain LB400): tuf1 (Q13TF5)
- Paracidovorax citrulli (strain AAC00-1) (Acidovorax citrulli): tuf1 (A1TJ05)
- Paracoccus denitrificans (strain Pd 1222): tuf1 (A1B002)
- Parafrankia sp. (strain EAN1pec): tuf (A8LC58)
- Paramagnetospirillum magneticum (strain ATCC 700264 / AMB-1) (Magnetospirillum magneticum): tuf1 (Q2W2H3)
- Parasynechococcus marenigrum (strain WH8102): tuf (Q7U4D1)
- Parvibaculum lavamentivorans (strain DS-1 / DSM 13023 / NCIMB 13966): tuf1 (A7HWP7)
- Pasteurella multocida (strain Pm70): tufA (P57939), tufB (P57966)
- Pectobacterium atrosepticum (strain SCRI 1043 / ATCC BAA-672) (Erwinia carotovora subsp. atroseptica): tuf1 (Q6CZW6)
- Pediococcus pentosaceus (strain ATCC 25745 / CCUG 21536 / LMG 10740 / 183-1w): tuf (Q03F25)
- Pelagibacter ubique (strain HTCC1062): tuf (Q4FLK5)
- Pelobacter propionicus (strain DSM 2379 / NBRC 103807 / OttBd1): tuf1 (A1ALS6)
- Pelodictyon phaeoclathratiforme (strain DSM 5477 / BU-1): tuf (B4SBU5)
- Pelotomaculum thermopropionicum (strain DSM 13744 / JCM 10971 / SI): tuf1 (A5D5K0), tuf2 (A5D5I8)
- Petrotoga mobilis (strain DSM 10674 / SJ95): tuf (A9BHA7)
- Phaeodactylum tricornutum (strain CCAP 1055/1): tufA (A0T0K6)
- Phocaeicola vulgatus (strain ATCC 8482 / DSM 1447 / JCM 5826 / CCUG 4940 / NBRC 14291 / NCTC 11154) (Bacteroides vulgatus): tuf (A6KYK9)
- Photobacterium profundum (strain SS9): tuf1 (Q6LVC0), tuf2 (Q6LLV5)
- Photorhabdus laumondii subsp. laumondii (strain DSM 15139 / CIP 105565 / TT01) (Photorhabdus luminescens subsp. laumondii): tuf1 (Q7N9B1), tuf2 (Q7MYE8)
- Phytoplasma mali (strain AT): tuf (B3QZH5)
- Picosynechococcus sp. (strain ATCC 27264 / PCC 7002 / PR-6) (Agmenellum quadruplicatum): tuf (B1XI63)
- Picrophilus torridus (strain ATCC 700027 / DSM 9790 / JCM 10055 / NBRC 100828 / KAW 2/3): tuf (Q6L202)
- Planobispora rosea: tuf (P72231)
- Plasmodium falciparum (isolate 3D7): tufA (Q25820)
- Pleurastrum terricola (Filamentous green alga) (Leptosira terrestris): tufA (A6YG72)
- Polaromonas naphthalenivorans (strain CJ2): tuf1 (A1VIP8)
- Polaromonas sp. (strain JS666 / ATCC BAA-500): tuf1 (Q123F6)
- Polynucleobacter asymbioticus (strain DSM 18221 / CIP 109841 / QLW-P1DMWA-1) (Polynucleobacter necessarius subsp. asymbioticus): tuf1 (A4SUU7)
- Pongo abelii (Sumatran orangutan) (Pongo pygmaeus abelii): GTPBP1 (Q5R8Q7), EIF2S3 (Q5R797), EIF5B (Q5RDE1)
- Porphyra purpurea (Red seaweed) (Ulva purpurea): tufA (P51287)
- Porphyromonas gingivalis (strain ATCC 33277 / DSM 20709 / CIP 103683 / JCM 12257 / NCTC 11834 / 2561): tuf (B2RL52)
- Prochlorococcus marinus (strain AS9601): tuf (A2BT83)
- Prochlorococcus marinus (strain MIT 9211): tuf (A9BCK0)
- Prochlorococcus marinus (strain MIT 9215): tuf (A8G708)
- Prochlorococcus marinus (strain MIT 9301): tuf (A3PEZ7)
- Prochlorococcus marinus (strain MIT 9303): tuf (A2CC87)
- Prochlorococcus marinus (strain MIT 9312): tuf (Q318N5)
- Prochlorococcus marinus (strain MIT 9313): tuf (Q7V500)
- Prochlorococcus marinus (strain MIT 9515): tuf (A2BYN4)
- Prochlorococcus marinus (strain NATL1A): tuf (A2C4U5)
- Prochlorococcus marinus (strain NATL2A): tuf (Q46IW4)
- Prochlorococcus marinus (strain SARG / CCMP1375 / SS120): tuf (Q7VA05)
- Prochlorococcus marinus subsp. pastoris (strain CCMP1986 / NIES-2087 / MED4): tuf (Q7UZY7)
- Prochlorothrix hollandica: tufA (P50067)
- Prosthecochloris aestuarii (strain DSM 271 / SK 413): tuf (B4S5M9)
- Protochlamydia amoebophila (strain UWE25): tuf (Q6MDN0)
- Prototheca wickerhamii: tufA (Q9TJQ8)
- Pseudarthrobacter chlorophenolicus (strain ATCC 700700 / DSM 12829 / CIP 107037 / JCM 12360 / KCTC 9906 / NCIMB 13794 / A6) (Arthrobacter chlorophenolicus): tuf (B8HD11)
- Pseudoalteromonas atlantica (strain T6c / ATCC BAA-1087): tuf1 (Q15NP2)
- Pseudoalteromonas translucida (strain TAC 125): tuf1 (Q3ILP4), tuf2 (Q3IJV1)
- Pseudomonas aeruginosa (strain ATCC 15692 / DSM 22644 / CIP 104116 / JCM 14847 / LMG 12228 / 1C / PRS 101 / PAO1): tufA (P09591)
- Pseudomonas aeruginosa (strain UCBPP-PA14): tuf1 (Q02T82)
- Pseudomonas entomophila (strain DSM 28517 / CCUG 61470 / CECT 7985 / L48): tuf1 (Q1IFW8)
- Pseudomonas fluorescens (strain ATCC BAA-477 / NRRL B-23932 / Pf-5): tuf1 (Q4K519)
- Pseudomonas fluorescens (strain Pf0-1): tuf1 (Q3K5X4)
- Pseudomonas fluorescens (strain SBW25): tuf (C3K2X8)
- Pseudomonas paraeruginosa (strain DSM 24068 / PA7) (Pseudomonas aeruginosa (strain PA7)): tuf1 (A6UZH4)
- Pseudomonas putida (strain ATCC 47054 / DSM 6125 / CFBP 8728 / NCIMB 11950 / KT2440): tufA (Q88QP8), tufB (Q88QN7)
- Pseudomonas putida (strain ATCC 700007 / DSM 6899 / JCM 31910 / BCRC 17059 / LMG 24140 / F1): tuf (A5VXN3)
- Pseudomonas putida (strain GB-1): tuf1 (B0KK53)
- Pseudomonas putida (strain W619): tuf1 (B1JDW6)
- Pseudomonas savastanoi pv. phaseolicola (strain 1448A / Race 6) (Pseudomonas syringae pv. phaseolicola (strain 1448A / Race 6)): tuf (Q48D34)
- Pseudomonas syringae pv. syringae (strain B728a): tuf (Q4ZMP2)
- Pseudomonas syringae pv. tomato (strain ATCC BAA-871 / DC3000): tuf (Q889X3)
- Pseudothermotoga lettingae (strain ATCC BAA-301 / DSM 14385 / NBRC 107922 / TMO) (Thermotoga lettingae): tuf (A8F4Q9)
- Psychrobacter arcticus (strain DSM 17307 / VKM B-2377 / 273-4): tuf1 (Q4FQG6)
- Psychrobacter cryohalolentis (strain ATCC BAA-1226 / DSM 17306 / VKM B-2378 / K5): tuf1 (Q1Q8P2)
- Psychrobacter sp. (strain PRwf-1): tuf1 (A5WGK9), tuf2 (A5WH42)
- Psychromonas ingrahamii (strain DSM 17664 / CCUG 51855 / 37): tuf (A1T056)
- Pyrobaculum aerophilum (strain ATCC 51768 / DSM 7523 / JCM 9630 / CIP 104966 / NBRC 100827 / IM2): tuf (O93729)
- Pyrobaculum arsenaticum (strain DSM 13514 / JCM 11321 / PZ6): tuf (A4WKK8)
- Pyrobaculum calidifontis (strain DSM 21063 / JCM 11548 / VA1): tuf (A3MV69)
- Pyrobaculum islandicum (strain DSM 4184 / JCM 9189 / GEO3): tuf (A1RRJ3)
- Pyrococcus abyssi (strain GE5 / Orsay): tuf (Q9V0V7), eif2g (Q9V1G0)
- Pyrococcus furiosus (strain ATCC 43587 / DSM 3638 / JCM 8422 / Vc1): tuf (Q8U152), eif2g (Q8U082)
- Pyrococcus horikoshii (strain ATCC 700860 / DSM 12428 / JCM 9974 / NBRC 100139 / OT-3): tuf (O59153), eif2g (O59410)
- Pyrococcus woesei: tuf (P26751)
- Pyropia yezoensis (Susabi-nori) (Porphyra yezoensis): tufA (Q1XDK1)
- Ralstonia nicotianae (strain ATCC BAA-1114 / GMI1000) (Ralstonia solanacearum): tufA (Q8XGZ0)
- Rattus norvegicus (Rat): Tufm (P85834), Gtpbp1 (D2XV59), Eif2s3 (P81795), Eif2s3y (C9WPN6), Eif5b (B2GUV7)
- Reclinomonas americana: TUFA (O21245)
- Renibacterium salmoninarum (strain ATCC 33209 / DSM 20767 / JCM 11484 / NBRC 15589 / NCIMB 2235): tuf (A9WSW5)
- Rhizobium etli (strain ATCC 51251 / DSM 11541 / JCM 21823 / NBRC 15573 / CFN 42): tuf1 (Q2K9N2), tuf2 (Q2K9L8)
- Rhizobium johnstonii (strain DSM 114642 / LMG 32736 / 3841) (Rhizobium leguminosarum bv. viciae): tuf1 (Q1MIE3)
- Rhizobium meliloti (strain 1021) (Ensifer meliloti) (Sinorhizobium meliloti): tufA (Q925Y6)
- Rhizorhabdus wittichii (strain DSM 6014 / CCUG 31198 / JCM 15750 / NBRC 105917 / EY 4224 / RW1) (Sphingomonas wittichii): tuf (A5V604)
- Rhodococcus erythropolis (strain PR4 / NBRC 100887): tuf (C0ZVT7)
- Rhodococcus jostii (strain RHA1): tuf (Q0SFF4)
- Rhodococcus opacus (strain B4): tuf (C1AYS3)
- Rhodomonas salina (Pyrenomonas salina): tufA (A6MW28)
- Rhodopirellula baltica (strain DSM 10527 / NCIMB 13988 / SH1): tuf (Q7UMZ0)
- Rhodopseudomonas palustris (strain ATCC BAA-98 / CGA009): tuf1 (Q6N4Q4)
- Rhodopseudomonas palustris (strain BisA53): tuf1 (Q07KJ2)
- Rhodopseudomonas palustris (strain BisB18): tuf (Q211E6)
- Rhodopseudomonas palustris (strain BisB5): tuf1 (Q134S7), tuf2 (Q134R0)
- Rhodopseudomonas palustris (strain HaA2): tuf1 (Q2IXR2)
- Rhodospirillum rubrum (strain ATCC 11170 / ATH 1.1.1 / DSM 467 / LMG 4362 / NCIMB 8255 / S1): tuf1 (Q2RQV8), tuf2 (Q2RQU6)
- Rickettsia africae (strain ESF-5): tuf (C3PPA9)
- Rickettsia akari (strain Hartford): tuf (A8GPF2)
- Rickettsia bellii (strain OSU 85-389): tuf (A8GVB2)
- Rickettsia bellii (strain RML369-C): tuf (Q1RHL9)
- Rickettsia canadensis (strain McKiel): tuf (A8EZL8)
- Rickettsia conorii (strain ATCC VR-613 / Malish 7): tuf (Q92GW4)
- Rickettsia felis (strain ATCC VR-1525 / URRWXCal2) (Rickettsia azadi): tuf (Q8KT97)
- Rickettsia helvetica: tuf (Q8KT99)
- Rickettsia massiliae (strain Mtu5): tuf (A8F2E9)
- Rickettsia montanensis: tuf (Q8KTA1)
- Rickettsia parkeri: tuf (Q8KTA6)
- Rickettsia peacockii (strain Rustic): tuf (C4K2I2)
- Rickettsia prowazekii (strain Madrid E): tuf (P48865)
- Rickettsia rhipicephali: tuf (Q8KTA3)
- Rickettsia rickettsii: tuf (P0A3A9)
- Rickettsia rickettsii (strain Iowa): tuf (B0BUR2)
- Rickettsia rickettsii (strain Sheila Smith): tuf (A8GT71)
- Rickettsia sibirica: tuf (P0A3B0)
- Rickettsia typhi (strain ATCC VR-144 / Wilmington): tuf (Q8KT95)
- Rippkaea orientalis (strain PCC 8801 / RF-1) (Cyanothece sp. (strain PCC 8801)): tuf (B7JUP5)
- Roseiflexus castenholzii (strain DSM 13941 / HLO8): tuf1 (A7NR65), tuf2 (A7NS01)
- Roseiflexus sp. (strain RS-1): tuf1 (A5USJ1), tuf2 (A5UYI1)
- Roseobacter denitrificans (strain ATCC 33942 / OCh 114) (Erythrobacter sp. (strain OCh 114)) (Roseobacter denitrificans): tuf1 (Q160Y4)
- Rubrobacter xylanophilus (strain DSM 9941 / JCM 11954 / NBRC 16129 / PRD-1): tuf1 (Q1AU14)
- Ruegeria pomeroyi (strain ATCC 700808 / DSM 15171 / DSS-3) (Silicibacter pomeroyi): tuf1 (Q5LMR5)
- Ruegeria sp. (strain TM1040) (Silicibacter sp.): tuf1 (Q1GDV0)
- Ruminiclostridium cellulolyticum (strain ATCC 35319 / DSM 5812 / JCM 6584 / H10) (Clostridium cellulolyticum): tuf (B8I5N8)
- Ruthia magnifica subsp. Calyptogena magnifica: tuf1 (A1AVJ8), tuf2 (A1AX82)
- Saccharolobus solfataricus (strain ATCC 35092 / DSM 1617 / JCM 11322 / P2) (Sulfolobus solfataricus): tuf (P35021), eif2g (Q980A5)
- Saccharomyces cerevisiae (strain ATCC 204508 / S288c) (Baker's yeast): TUF1 (P02992), GCD11 (P32481), FUN12 (P39730)
- Saccharophagus degradans (strain 2-40 / ATCC 43961 / DSM 17024): tuf1 (Q21M86)
- Saccharopolyspora erythraea (strain ATCC 11635 / DSM 40517 / JCM 4748 / NBRC 13426 / NCIMB 8594 / NRRL 2338): tuf (A4FPM7)
- Salinibacter ruber (strain DSM 13855 / M31): tuf1 (Q2S1P8)
- Salinispora arenicola (strain CNS-205): tuf (A8M531)
- Salinispora tropica (strain ATCC BAA-916 / DSM 44818 / JCM 13857 / NBRC 105044 / CNB-440): tuf (A4XBP8)
- Salmonella arizonae (strain ATCC BAA-731 / CDC346-86 / RSK2980): tuf1 (A9MHG0)
- Salmonella choleraesuis (strain SC-B67): tuf1 (Q57H76)
- Salmonella paratyphi A (strain ATCC 9150 / SARB42): tuf1 (Q5PIW4)
- Salmonella paratyphi B (strain ATCC BAA-1250 / SPB7): tuf1 (A9MT05)
- Salmonella typhi: tufA (P0A1H6)
- Salmonella typhimurium (strain LT2 / SGSC1412 / ATCC 700720): tufA (P0A1H5)
- Schizosaccharomyces pombe (strain 972 / ATCC 24843) (Fission yeast): tuf1 (Q9Y700), tif213 (Q09130), SPAC56F8.03 (Q10251)
- Serratia proteamaculans (strain 568): tuf1 (A8G8E0), tuf2 (A8GKK1)
- Shewanella amazonensis (strain ATCC BAA-1098 / SB2B): tuf1 (A1S204)
- Shewanella baltica (strain OS155 / ATCC BAA-1091): tuf1 (A3DA74), tuf2 (A3DBA0)
- Shewanella baltica (strain OS185): tuf1 (A6WHR4)
- Shewanella baltica (strain OS195): tuf1 (A9KW88), tuf2 (A9KWA0)
- Shewanella denitrificans (strain OS217 / ATCC BAA-1090 / DSM 15013): tuf (Q12SW1)
- Shewanella frigidimarina (strain NCIMB 400): tuf1 (Q089R8), tuf2 (Q089Q6)
- Shewanella halifaxensis (strain HAW-EB4): tuf1 (B0TM14)
- Shewanella loihica (strain ATCC BAA-1088 / PV-4): tuf1 (A3Q968), tuf2 (A3Q980)
- Shewanella oneidensis (strain ATCC 700550 / JCM 31522 / CIP 106686 / LMG 19005 / NCIMB 14063 / MR-1): tuf1 (Q8EK81), tuf2 (Q8EK70)
- Shewanella pealeana (strain ATCC 700345 / ANG-SQ1): tuf1 (A8GYW2)
- Shewanella putrefaciens (Pseudomonas putrefaciens): tuf (P33169)
- Shewanella putrefaciens (strain CN-32 / ATCC BAA-453): tuf1 (A4YBY5)
- Shewanella sediminis (strain HAW-EB3): tuf (A8G1F0)
- Shewanella sp. (strain ANA-3): tuf1 (A0KRL0)
- Shewanella sp. (strain MR-4): tuf1 (Q0HNV1), tuf2 (Q0HNT9)
- Shewanella sp. (strain MR-7): tuf1 (Q0I0B9), tuf2 (Q0I0A7)
- Shigella boydii serotype 4 (strain Sb227): tuf1 (Q31VV0)
- Shigella dysenteriae serotype 1 (strain Sd197): tuf1 (Q32B27)
- Shigella flexneri: tufA (Q83JC4)
- Shigella flexneri serotype 5b (strain 8401): tuf1 (Q0SZX8), tuf2 (Q0SY20)
- Shigella sonnei (strain Ss046): tuf1 (Q3YWT3), tuf2 (Q3YV04)
- Shouchella clausii (strain KSM-K16) (Alkalihalobacillus clausii): tuf (Q5WLR4)
- Sinorhizobium medicae (strain WSM419) (Ensifer medicae): tuf1 (A6U842)
- Sodalis glossinidius (strain morsitans): tuf1 (Q2NQL7)
- Solibacter usitatus (strain Ellin6076): tuf1 (Q01SX2)
- Sorangium cellulosum (strain So ce56) (Polyangium cellulosum (strain So ce56)): tuf1 (A9ETD1)
- Sphingopyxis alaskensis (strain DSM 13593 / LMG 18877 / RB2256) (Sphingomonas alaskensis): tuf (Q1GP97)
- Spirochaeta aurantia: tuf (P42478)
- Spironucleus vortens: O36041
- Staphylococcus aureus (strain COL): tuf (Q5HIC7)
- Staphylococcus aureus (strain JH1): tuf (A6TZ25)
- Staphylococcus aureus (strain JH9): tuf (A5IQA2)
- Staphylococcus aureus (strain MRSA252): tuf (Q6GJC0)
- Staphylococcus aureus (strain MSSA476): tuf (Q6GBT9)
- Staphylococcus aureus (strain MW2): tuf (P64029)
- Staphylococcus aureus (strain Mu3 / ATCC 700698): tuf (A7WYX6)
- Staphylococcus aureus (strain Mu50 / ATCC 700699): tuf (P64028)
- Staphylococcus aureus (strain N315): tuf (P99152)
- Staphylococcus aureus (strain NCTC 8325 / PS 47): tuf (Q2G0N0)
- Staphylococcus aureus (strain Newman): tuf (A6QEK0)
- Staphylococcus aureus (strain USA300 / TCH1516): tuf (A8YZP5)
- Staphylococcus aureus (strain USA300): tuf (Q2FJ92)
- Staphylococcus aureus (strain bovine RF122 / ET3-1): tuf (Q2YSB3)
- Staphylococcus carnosus (strain TM300): tuf (B9DKV8)
- Staphylococcus epidermidis (strain ATCC 12228 / FDA PCI 1200): tuf (Q8CQ81)
- Staphylococcus epidermidis (strain ATCC 35984 / DSM 28319 / BCRC 17069 / CCUG 31568 / BM 3577 / RP62A): tuf (Q5HRK4)
- Staphylococcus haemolyticus (strain JCSC1435): tuf (Q4L3K9)
- Staphylococcus saprophyticus subsp. saprophyticus (strain ATCC 15305 / DSM 20229 / NCIMB 8711 / NCTC 7292 / S-41): tuf (Q49V58)
- Staphylococcus warneri: tuf (Q93PU8)
- Staphylothermus marinus (strain ATCC 43588 / DSM 3639 / JCM 9404 / F1): tuf (A3DMQ1)
- Stephanocyclus meneghinianus (Diatom) (Cyclotella meneghiniana): tufA (P50373)
- Stigeoclonium helveticum (Green alga): tufA (Q06SH3)
- Streptococcus agalactiae serotype III (strain NEM316): tuf (Q8E645)
- Streptococcus agalactiae serotype Ia (strain ATCC 27591 / A909 / CDC SS700): tuf (Q3K1U4)
- Streptococcus agalactiae serotype V (strain ATCC BAA-611 / 2603 V/R): tuf (Q8E0H1)
- Streptococcus equi subsp. zooepidemicus (strain MGCS10565): tuf (B4U3U1)
- Streptococcus gordonii (strain Challis / ATCC 35105 / BCRC 15272 / CH1 / DL1 / V288): tuf (A8AWA0)
- Streptococcus mutans serotype c (strain ATCC 700610 / UA159): tuf (P72483)
- Streptococcus oralis: tuf (P33170)
- Streptococcus pneumoniae (strain 70585): tuf (C1C881)
- Streptococcus pneumoniae (strain ATCC 700669 / Spain 23F-1): tuf (B8ZL95)
- Streptococcus pneumoniae (strain ATCC BAA-255 / R6): tuf (P64031)
- Streptococcus pneumoniae (strain Hungary19A-6): tuf (B1ICR4)
- Streptococcus pneumoniae (strain JJA): tuf (C1CF71)
- Streptococcus pneumoniae (strain P1031): tuf (C1CLI6)
- Streptococcus pneumoniae (strain Taiwan19F-14): tuf (C1CSB0)
- Streptococcus pneumoniae serotype 19F (strain G54): tuf (B5E653)
- Streptococcus pneumoniae serotype 2 (strain D39 / NCTC 7466): tuf (Q04N79)
- Streptococcus pneumoniae serotype 4 (strain ATCC BAA-334 / TIGR4): tuf (P64030)
- Streptococcus pyogenes serotype M1: tuf (P69952)
- Streptococcus pyogenes serotype M12 (strain MGAS2096): tuf (Q1JCT6)
- Streptococcus pyogenes serotype M12 (strain MGAS9429): tuf (Q1JMR3)
- Streptococcus pyogenes serotype M18 (strain MGAS8232): tuf (Q8P1W4)
- Streptococcus pyogenes serotype M2 (strain MGAS10270): tuf (Q1JHV6)
- Streptococcus pyogenes serotype M28 (strain MGAS6180): tuf (Q48UK5)
- Streptococcus pyogenes serotype M3 (strain ATCC BAA-595 / MGAS315): tuf (P0DA82)
- Streptococcus pyogenes serotype M3 (strain SSI-1): tuf (P0DA83)
- Streptococcus pyogenes serotype M4 (strain MGAS10750): tuf (Q1J7N4)
- Streptococcus pyogenes serotype M49 (strain NZ131): tuf (B5XKI1)
- Streptococcus pyogenes serotype M5 (strain Manfredo): tuf (A2RFQ4)
- Streptococcus pyogenes serotype M6 (strain ATCC BAA-946 / MGAS10394): tuf (Q5XD49)
- Streptococcus sanguinis (strain SK36): tuf (A3CP09)
- Streptococcus suis (strain 05ZYH33): tuf (A4VTQ7)
- Streptococcus suis (strain 98HAH33): tuf (A4VZZ3)
- Streptococcus thermophilus (strain ATCC BAA-250 / LMG 18311): tuf (Q5M5I8)
- Streptococcus thermophilus (strain ATCC BAA-491 / LMD-9): tuf (Q03LX0)
- Streptococcus thermophilus (strain CNRZ 1066): tuf (Q5M101)
- Streptococcus uberis (strain ATCC BAA-854 / 0140J): tuf (B9DRL9)
- Streptomyces avermitilis (strain ATCC 31267 / DSM 46492 / JCM 5070 / NBRC 14893 / NCIMB 12804 / NRRL 8165 / MA-4680): tuf1 (Q82DQ0), tuf2 (Q826Z7)
- Streptomyces cinnamoneus (Streptoverticillium cinnamoneum): tuf (P95724)
- Streptomyces coelicolor (strain ATCC BAA-471 / A3(2) / M145): tuf1 (P40174), tuf3 (P40175)
- Streptomyces collinus: tuf1 (Q53871)
- Streptomyces ramocissimus: tuf1 (P29542), tuf2 (P29543), tuf3 (P29544)
- Stutzerimonas stutzeri (strain A1501) (Pseudomonas stutzeri): tuf1 (A4VHL6), tuf2 (A4VHM8)
- Sulfolobus acidocaldarius (strain ATCC 33909 / DSM 639 / JCM 8929 / NBRC 15157 / NCIMB 11770): tuf (P17196)
- Sulfurimonas denitrificans (strain ATCC 33889 / DSM 1251) (Thiomicrospira denitrificans (strain ATCC 33889 / DSM 1251)): tuf (Q30TQ5)
- Sulfurisphaera tokodaii (strain DSM 16993 / JCM 10545 / NBRC 100140 / 7) (Sulfolobus tokodaii): tuf (Q976B1), eif2g (Q975N8)
- Sulfurovum sp. (strain NBC37-1): tuf (A6Q6H4)
- Sus scrofa (Pig): EIF2S3 (P20461)
- Symbiobacterium thermophilum (strain DSM 24528 / JCM 14929 / IAM 14863 / T): tuf (Q67JU1)
- Synechococcus elongatus (strain ATCC 33912 / PCC 7942 / FACHB-805) (Anacystis nidulans R2): tuf (P33171)
- Synechococcus sp. (strain ATCC 27144 / PCC 6301 / SAUG 1402/1) (Anacystis nidulans): tuf (P18668)
- Synechococcus sp. (strain CC9311): tuf (Q0ID59)
- Synechococcus sp. (strain CC9605): tuf (Q3AMT6)
- Synechococcus sp. (strain CC9902): tuf (Q3AW53)
- Synechococcus sp. (strain JA-2-3B'a(2-13)) (Cyanobacteria bacterium Yellowstone B-Prime): tuf (Q2JMX7)
- Synechococcus sp. (strain JA-3-3Ab) (Cyanobacteria bacterium Yellowstone A-Prime): tuf (Q2JUX4)
- Synechococcus sp. (strain RCC307): tuf (A5GW14)
- Synechococcus sp. (strain WH7803): tuf (A5GIP0)
- Synechocystis sp. (strain ATCC 27184 / PCC 6803 / Kazusa): tuf (P74227)
- Syntrophobacter fumaroxidans (strain DSM 10017 / MPOB): tuf1 (A0LIH6)
- Syntrophomonas wolfei subsp. wolfei (strain DSM 2245B / Goettingen): tuf1 (Q0AUH8), tuf2 (Q0AUG3)
- Syntrophotalea carbinolica (strain DSM 2380 / NBRC 103641 / GraBd1) (Pelobacter carbinolicus): tuf1 (Q3A6R2), tuf2 (Q3A6P9)
- Syntrophus aciditrophicus (strain SB): tuf (Q2LQA3)
- Teredinibacter turnerae (strain ATCC 39867 / T7901): tuf (C5BQ44)
- Terrimonas ferruginea (Flavobacterium ferrugineum): tuf (P42476)
- Tetradesmus obliquus (Green alga) (Acutodesmus obliquus): tufA (Q1KVS9)
- Thalassiosira pseudonana (Marine diatom) (Cyclotella nana): tufA (A0T100)
- Theileria parva (East coast fever infection agent): tufA (Q4MYA4)
- Thermobifida fusca (strain YX): tuf (Q47LJ1)
- Thermochaetoides thermophila (strain DSM 1495 / CBS 144.50 / DAOM 24625 / IMI 039719) (Chaetomium thermophilum): CTHT_0029840 (G0S8G9)
- Thermococcus celer (strain ATCC 35543 / DSM 2476 / JCM 8558 / Vu 13): tuf (P17197)
- Thermococcus gammatolerans (strain DSM 15229 / JCM 11827 / EJ3): tuf (C5A5P4)
- Thermococcus kodakarensis (strain ATCC BAA-918 / JCM 12380 / KOD1) (Pyrococcus kodakaraensis (strain KOD1)): tuf (Q5JFZ4), eif2g (Q5JDL3)
- Thermococcus onnurineus (strain NA1): tuf (B6YVG2), eif2g (B6YW69)
- Thermococcus sibiricus (strain DSM 12597 / MM 739): tuf (C6A4R7)
- Thermofilum pendens (strain DSM 2475 / Hrk 5): tuf (A1RXW9)
- Thermoplasma acidophilum (strain ATCC 25905 / DSM 1728 / JCM 9062 / NBRC 15155 / AMRC-C165): tuf (P19486), eif2g (Q9HLA7)
- Thermoplasma volcanium (strain ATCC 51530 / DSM 4299 / JCM 9571 / NBRC 15438 / GSS1): tuf (Q979T1), eif2g (Q978W8)
- Thermosipho africanus (strain TCF52B): tuf (B7IHU4)
- Thermosipho melanesiensis (strain DSM 12029 / CIP 104789 / BI429): tuf (A6LLL1)
- Thermosynechococcus vestitus (strain NIES-2133 / IAM M-273 / BP-1): tuf (Q8DI42)
- Thermotoga maritima (strain ATCC 43589 / DSM 3109 / JCM 10099 / NBRC 100826 / MSB8): tuf (P13537)
- Thermotoga neapolitana (strain ATCC 49049 / DSM 4359 / NBRC 107923 / NS-E): tuf (B9K884)
- Thermotoga petrophila (strain ATCC BAA-488 / DSM 13995 / JCM 10881 / RKU-1): tuf (A5IM81)
- Thermotoga sp. (strain RQ2): tuf (B1LBP2)
- Thermus aquaticus: tuf (Q01698)
- Thermus thermophilus: tufA (P60338)
- Thermus thermophilus (strain ATCC 27634 / DSM 579 / HB8): tufA (Q5SHN6), tufB (P60339)
- Thermus thermophilus (strain ATCC BAA-163 / DSM 7039 / HB27): tuf1 (Q72GW4)
- Thiobacillus denitrificans (strain ATCC 25259 / T1): tuf1 (Q3SLQ1)
- Thiomonas delicata (Thiomonas cuprina): tuf (P42481)
- Toxoplasma gondii: tufA (Q9TMM9)
- Treponema denticola (strain ATCC 35405 / DSM 14222 / CIP 103919 / JCM 8153 / KCTC 15104): tuf (Q73PN3)
- Treponema pallidum (strain DSM 117211 / Nichols): tuf (O83217)
- Trichodesmium erythraeum (strain IMS101): tuf (Q118Z2)
- Trichormus variabilis (strain ATCC 29413 / PCC 7937) (Anabaena variabilis): tuf (Q3MDM5)
- Trieres chinensis (Marine centric diatom) (Odontella sinensis): tufA (P49462)
- Tropheryma whipplei (strain TW08/27) (Whipple's bacillus): tuf (Q83NT9)
- Tropheryma whipplei (strain Twist) (Whipple's bacillus): tuf (Q83GW1)
- Tupiella akineta (Green alga) (Pseudendoclonium akinetum): tufA (Q3ZJ24)
- Ureaplasma parvum serovar 3 (strain ATCC 27815 / 27 / NCTC 11736): tuf (B1AJG3)
- Ureaplasma parvum serovar 3 (strain ATCC 700970): tuf (P50068)
- Ureaplasma urealyticum serovar 10 (strain ATCC 33699 / Western): tuf (B5ZC31)
- Verminephrobacter eiseniae (strain EF01-2): tuf1 (A1WHC3)
- Vesicomyosocius okutanii subsp. Calyptogena okutanii (strain HA): tuf1 (A5CW32)
- Vibrio campbellii (strain ATCC BAA-1116): tuf1 (A7MXE4)
- Vibrio cholerae serotype O1 (strain ATCC 39315 / El Tor Inaba N16961): tufA (Q9KV37), tufB (Q9KUZ6)
- Vibrio cholerae serotype O1 (strain ATCC 39541 / Classical Ogawa 395 / O395): tuf1 (A5F3K0)
- Vibrio parahaemolyticus serotype O3:K6 (strain RIMD 2210633): tufA (Q877T5)
- Vibrio vulnificus (strain CMCP6): tuf1 (Q8DD27), tuf2 (Q8DCQ7)
- Vibrio vulnificus (strain YJ016): tuf1 (Q7MH43), tuf2 (Q7MGR1)
- Wigglesworthia glossinidia brevipalpis: tuf (Q8D240)
- Wolbachia pipientis wMel: tuf1 (Q73IX6), tuf2 (Q73H85)
- Wolbachia sp. subsp. Brugia malayi (strain TRS): tuf1 (Q5GSU2), tuf2 (Q5GRY3)
- Wolinella succinogenes (strain ATCC 29543 / DSM 1740 / CCUG 13145 / JCM 31913 / LMG 7466 / NCTC 11488 / FDC 602W) (Vibrio succinogenes): tuf (P42482)
- Xanthomonas campestris pv. campestris (strain 8004): tuf1 (Q4URD7), tuf2 (Q4URC5)
- Xanthomonas campestris pv. campestris (strain ATCC 33913 / DSM 3586 / NCPPB 528 / LMG 568 / P 25): tufA (Q8PC59), tufB (Q8PC51)
- Xanthomonas campestris pv. campestris (strain B100): tuf1 (B0RU84), tuf2 (B0RU96)
- Xanthomonas citri pv. citri (strain 306): tufA (Q8NL22)
- Xanthomonas euvesicatoria pv. vesicatoria (strain 85-10) (Xanthomonas campestris pv. vesicatoria): tuf1 (Q3BWY6)
- Xanthomonas oryzae pv. oryzae (strain KACC10331 / KXO85): tuf1 (Q5GWR8)
- Xanthomonas oryzae pv. oryzae (strain MAFF 311018): tuf1 (Q2NZX1)
- Xenopus laevis (African clawed frog): gtpbp1 (Q5XGS8)
- Xylella fastidiosa (strain 9a5c): tufA (Q9P9Q9)
- Xylella fastidiosa (strain Temecula1 / ATCC 700964): tufA (Q877P8)
- Yersinia enterocolitica serotype O:8 / biotype 1B (strain NCTC 13174 / 8081): tuf1 (A1JIH3), tuf2 (A1JS52)
- Yersinia pestis: tufA (Q8ZJB2), tufB (Q8ZAN8)
- Yersinia pestis (strain Pestoides F): tuf1 (A4TGY7), tuf2 (A4TS36)
- Yersinia pestis bv. Antiqua (strain Antiqua): tuf1 (Q1C2U1), tuf2 (Q1C1T4)
- Yersinia pestis bv. Antiqua (strain Nepal516): tuf1 (Q1CN86), tuf2 (Q1CCT9)
- Yersinia pseudotuberculosis serotype I (strain IP32953): tuf1 (Q66FQ9), tuf2 (Q664R7)
- Yersinia pseudotuberculosis serotype O:1b (strain IP 31758): tuf1 (A7FNJ0), tuf2 (A7FNN8)
- Zymomonas mobilis subsp. mobilis (strain ATCC 31821 / ZM4 / CP4): tuf (Q5NQ65)

This is EC 3.6.5.3, protein-synthesizing GTPase.
Other names: elongation factor (EF); initiation factor (IF); peptide-release factor (RF); peptide-release or termination factor
Class: Hydrolases (EC 3.-.-.-) > Acting on acid anhydrides (EC 3.6.-.-) > Acting on GTP; involved in cellular and subcellular movement (EC 3.6.5.-)
Comments:
- This enzyme comprises a family of proteins involved in prokaryotic as well as eukaryotic protein synthesis.
- In the initiation factor complex, it is IF-2b (98 kDa) that binds GTP and subsequently hydrolyzes it in prokaryotes.
- In eukaryotes, it is eIF-2 (150 kDa) that binds GTP.
- In the elongation phase, the GTP-hydrolyzing proteins are the EF-Tu polypeptide of the prokaryotic transfer factor (43 kDa), the eukaryotic elongation factor EF-1alpha (53 kDa), the prokaryotic EF-G (77 kDa), the eukaryotic EF-2 (70-110 kDa) and the signal recognition particle that play a role in endoplasmic reticulum protein synthesis (325 kDa).
- EF-Tu and EF-1alpha catalyze binding of aminoacyl-tRNA to the ribosomal A-site, while EF-G and EF-2 catalyze the translocation of peptidyl-tRNA from the A-site to the P-site.
- GTPase activity is also involved in polypeptide release from the ribosome with the aid of the pRFs and eRFs.
- Formerly EC 3.6.1.48. (part 2 of 2)
